Tbcd: innate immunity interactions
Curated in InnateDB. Organism: Mus musculus.

Eed interacts with Tbcd (physical association). coimmunoprecipitation, stem cell, embryo, PMID 24457600; affinity chromatography technology, PMID 24457600